csrC
Escherichia coli K-12 MG1655, sRNATarBase 3

Regulator gene: ncRNA

Targets (1):
- csrA, carbon storage regulator: Protein target
